Schematic drawing showing proposed mechanisms of action of Curcuma longa (curcumin)
Supplementation with Curcuma longa Reverses Neurotoxic and Behavioral Damage in Models of Alzheimer’s Disease: A Systematic Review. Ianara Mendonça da Costa, et al. Curr Neuropharmacol. 2019 May;17(5):406-421. PMC6520588, F3

Schematic drawing showing proposed mechanisms of action of Curcuma longa (curcumin). Curcumin action reversing mechanisms in AD. In stage A curcumin binds beta amyloid plaques significantly reducing their formation and avoiding the hyperphosphorylation of the tau protein, avoiding the toxicity and cellular stress, then the dendrites of the neurons remain branched and there is a decrease in the production of ROS and free radicals by electron mismatching. In step B, curcumin prevents mitochondrial dysfunction as it acts by enhancing the action of enzymes of the antioxidant defense system SOD, catalase and GSH that converts the hydrogen peroxide to H2O and O2 avoiding lipid peroxidation. In step C, curcumin works by inhibiting the apoptotic pathway, represented succinctly as these were evaluated in the reviewed studies, so curcumin is seen to reduce BAX channel activation, which accelerates programmed cell death and increases Bcl-2 regulation, and is repressive of apoptosis. In addition curcumin prevents hyperactivation of Apaf-1 and subsequent activation of procaspases that activate effector caspase 3. In D curcumin prevented hyperexcitation caused by excessive intracellular Ca+2 influx, inhibiting the formation of B-amyloid by APP and avoiding the deregulation of the MAPK and AKT pathways, reducing hyperexcitation. Stage E shows significantly reduced glial hyperactivation in the hippocampus, reducing neuroinflammation.

Automatic matches of the figure's words to Homo sapiens gene names (unchecked): APP, BAX, GRAP
